DHCR7 (7-dehydrocholesterol reductase, Q9UBM7), Homo sapiens
============================================================

Lipid metabolism enzyme curated in SwissLipids (SLP:000001078). Curated reactions: 1.

1. 7-dehydrocholesterol + NADPH + H(+) => cholesterol + NADP(+) (RHEA:23986)